A KEGG ortholog group

## Functional classification
  KEGG Orthology (KO) > Brite Hierarchies > Protein families: signaling and cellular processes > Transporters
  Transporters > Other transporters > Electrochemical potential-driven transporters

This ortholog is tryptophan-specific transport protein.
KEGG ortholog K03835
Symbol: mtr

## Genes in model organisms
  Escherichia coli K-12 MG1655: mtr
  Pseudomonas aeruginosa PAO1: mtr

## Cross-references
  COG: COG0814
  TC: 2.A.42.1.2

## References
  Heatwole VM and Somerville RL. Cloning, nucleotide sequence, and characterization of mtr, the structural gene for a tryptophan-specific permease of Escherichia coli K-12. J Bacteriol 173:108-15 (1991) PMID:1987112
